Reaction: (2R)-1,2-dihydrovomilenine (MNXM1371403) + NADP(+) (MNXM5) = H(+) (MNXM1) + vomilenine (MNXM726775) + NADPH (MNXM738702)
Mass and charge balanced.

The same reaction in each source database:
- KEGG: 1,2-Dihydrovomilenine + NADP+ <=> Vomilenine + NADPH + H+
- Rhea: (2R)-1,2-dihydrovomilenine + NADP(+) = vomilenine + NADPH + H(+)
- ModelSEED: NADP + 1,2-Dihydrovomilenine = NADPH + H+ + Vomilenine

Names: 1,2-dihydrovomilenine:NADP+ oxidoreductase; R05878; vomilenine reductase
EC numbers: 1.5.1.32 (vomilenine reductase)
Source identifiers: KEGG R05878, Rhea 16409, ModelSEED rxn04108
MetaNetX MNXR197959
